Organism: Homo sapiens

Steps in order:

1. WNT5 binds FZD7
FZD7 [plasma membrane] + palmitoleyl-N-glycosyl WNT5A [extracellular region] → WNT5:FZD7 [plasma membrane]
Non-canonical WNT5A pathways (the ones that do not induce the activation of β-catenin) are usually initiated by the binding of WNT5A to FZD receptors, including FZD7 (Nishita et al. 2010 & Anastas et al. 2014).
Where:
  palmitoleyl-N-glycosyl WNT5A: with N4-glycosyl-L-asparagine, O-palmitoleyl-L-serine at 244
  WNT5:FZD7 = complex of FZD7, palmitoleyl-N-glycosyl WNT5A
Evidence (PubMed): 24865425, 20457807
Follows, from another pathway: secretion of WNT ligands
Followed by: step 2

2. WNT5:FZD7 binds p-DVL
p-DVL [cytosol] + WNT5:FZD7 [plasma membrane] → WNT5:FZD7:p-DVL [plasma membrane]
The DEP domain of dishevelled proteins (DVL) is required both for planar cell polarization (PCP) signaling and for membrane localization upon WNT activation (Boutros et al, 1998; Axelrod et al, 2001; Rothbacher et al, 2000, Wong et al, 2000; Park et al, 2005; Witzel et al, 2006). Although DVL interacts with FZD through its PDZ domain, disruption of this binding interface does not interfere with non-canonical signaling (Wong et al, 2003). Membrane recruitment of DVL and establishment of PCP may also rely on other interacting partners (Lee et al, 2007; Li et al, 2013).
Where:
  p-DVL = any of p-DVL2, p-DVL3, p-S-DVL1
  p-DVL2: with phosphorylated residue
  p-DVL3: with phosphorylated residue
  p-S-DVL1: with O-phospho-L-serine
  WNT5:FZD7:p-DVL = complex of p-DVL, WNT5:FZD7
Evidence (PubMed): 11101902, 12015986, 10698942, 15936275, 17130287, 9716412, 11358862, 17627283, 23821037, 9674432, 14636582
Followed by: step 3

3. Unknown kinase phosphorylates p-DVL
WNT5:FZD7:p-DVL [plasma membrane] + ATP [cytosol] → WNT5:FZD7:pp-DVL [plasma membrane] + ADP [cytosol]
Catalyst: unknown kinase [cytosol], protein serine/threonine kinase activity (EC 2.7.11.-)
In response to WNT signaling, dishevelled (DVL) proteins are phosphorylated within the C-terminus. This site appears to be common for both canonical and non-canonical WNT signaling as a similar phosphorylation pattern is observed upon stimulation with WNT1 and WNT5A and no discernable supershifted phosphoform is detected upon simultaneous treatment with both ligands (Gonzalez-Sancho et al, 2004). The kinase responsible for this phosphorylation has not been identified, although CK2, CK1 delta and epsilon and PAR1 have all been shown to phosphorylate DVL in vitro and in vivo under varying conditions (reviewed in Gao and Chen, 2010). WNT3a or WNT5a-induced phosphorylation sites are Ser594, Thr595 and Ser597 in Dvl2 (Gonzalez-Sancho et al. 2013).
Where:
  WNT5:FZD7:pp-DVL = complex of pp-DVL, WNT5:FZD7
  pp-DVL = any of pp-DVL2, pp-DVL1, pp-DVL3
  pp-DVL2: with 2 x phosphorylated residue
  pp-DVL1: with 2 x phosphorylated residue
  pp-DVL3: with 2 x phosphorylated residue
Evidence (PubMed): 15143170, 23396967, 20006983
Followed by: step 4

4. ppDVL binds RAC1:GTP
WNT5:FZD7:pp-DVL + RAC1:GTP → WNT5:FZD7:pp-DVL:RAC1:GTP
Compartment: plasma membrane
WNT-dependent activation of dishevelled proteins (DVL) induces the activation of RAC and the formation of a RAC:DVL complex in HEK293 cells (Habas et al, 2003). Activation of RAC and stimulation of PCP/CE signaling depends on the DEP but not the DIX domain of DVL (Axelrod et al, 1998; Boutros et al, 1998, Habas et al, 2001, Habas et al, 2003). There are conflicting reports regarding the requirement for the DVL PDZ domain in the WNT-dependent activation of RAC (Habas et al, 2003; Cajanek et al, 2013). Activation of RAC almost certainly involves a RAC-specific GEF activity, potentially associated with DVL. In dopaminergic neurons, TIAM1 has been identified as the GEF for WNT5A- and DVL-dependent activation of RAC (Cajanek et al, 2013), however it is not clear whether this is generally true in other cell types and for other WNT ligands. In some cases, RAC activation correlates with activation of the downstream effector c-Jun N terminal kinase (JNK). This is thought to regulate reorganization of the cytoskeleton but the mechanism of JNK activation is unknown. In other cases, JNK activation appears to be dispensable to the WNT response (Yamanaka et al, 2002; Habas et al, 2003; Rosso et al, 2005; reviewed in Heaseman and Ridley, 2008; Lai et al, 2009).
Where:
  RAC1:GTP = complex of GTP, RAC1
  WNT5:FZD7:pp-DVL:RAC1:GTP = complex of WNT5:FZD7:pp-DVL, RAC1:GTP
Evidence (PubMed): 11779461, 11751577, 18719708, 15608632, 23109420, 9716412, 12533515, 19365405, 9674432
Followed by: step 5, step 8

5. GTP-bound RAC1 contributes to MAPK8 activation
2 ATP + MAPK8 → 2 ADP + p-T,Y-MAPK8
Compartment: cytosol
Catalyst: WNT5:FZD7:pp-DVL:RAC1:GTP [plasma membrane], protein kinase activity
Ras-related C3 botulinum toxin substrate 1 (RAC1) activation was described as essential for p75NTR to induce MAPK8 (aka JNK) and apoptosis in cortical oligodendrocytes (Bazenet et al. 1998). The simultaneous activation of TRKA counteracts the apoptotic action of p75, by modulating the kinetics of p75-mediated RAC activation.
Where:
  p-T,Y-MAPK8: with O-phospho-L-threonine, O4'-phospho-L-tyrosine
Evidence (PubMed): 9520479
Followed by: step 6

6. p-T,Y-MAPK8 translocates from the cytosol to the nucleoplasm
p-T,Y-MAPK8 [cytosol] → p-T,Y-MAPK8 [nucleoplasm]
NRAGE, NRIF, NADE, TRAF6 mediate, through unclear mechanisms, MAPK8 (aka JNK) activation by threonine and tyrosine phosphorylation. While active (phosphorylated) MAPK8 moves to the nucleus and phosphorylates transcription factors such as c-JUN and ATF2, these have not been implicated in p75-mediated cell death. p75 activates the intrinsic caspase pathway (involving mitochondrial release of cytochrome c, Apaf-1, and caspases-9) rather than the extrinsic (caspase-8) pathway activated by most other death receptors (Troy et al. 2002).
Evidence (PubMed): 12097334
Follows, from another pathway: TRAF6 binds to p75NTR:NRIF
Followed by: step 7

7. Activated JNK phosphorylates c-JUN
JUN + 2 ATP → 2 ADP + p-S63,S73-JUN
Compartment: nucleoplasm
Catalyst: p-T,Y-MAPK8, JUN kinase activity (active unit: p-T,Y-MAPK8) (EC 2.7.11.24)
JNK (c-Jun N-terminal Kinase) phosphorylates several transcription factors including c-Jun after translocation to the nucleus.
Where:
  p-S63,S73-JUN: with O-phospho-L-serine at 63, O-phospho-L-serine at 73
Evidence (PubMed): 10871633, 9561845, 18793328

8. ppDVL:RAC1:GTP binds NOX1 complex
NOX1 Complex + WNT5:FZD7:pp-DVL:RAC1:GTP → NOX1 complex:WNT5:FZD7:pp-DVL:RAC1:GTP
Compartment: plasma membrane
Activated RAC1 (RAC1:GTP) binds NADPH oxidase NOX1 complex composed of NOX1, NOXA1, NOXO1 and CYBA (p22phox). RAC1 directly interacts with a conserved region in NOX1 and with tetratricopeptide repeats in NOXA1 (Takeya et al. 2003, Park et al. 2006, Cheng et al. 2006, Miyano et al. 2006, Kao et al. 2008)
Where:
  NOX1 Complex = complex of CYBA, NOX1, NOXO1, NOXA1
  NOX1 complex:WNT5:FZD7:pp-DVL:RAC1:GTP = complex of NOX1 Complex, WNT5:FZD7:pp-DVL:RAC1:GTP
Evidence (PubMed): 18347018, 12716910, 11779461, 16329988, 16636067, 16762923, 8947551
Followed by: step 9

9. NOX1 complex:pp-DVL:RAC1:GTP generates superoxide from oxygen
NADPH [cytosol] + 2 O2 [extracellular region] → H+ [cytosol] + 2 O2.- [extracellular region] + NADP+ [cytosol]
Catalyst: NOX1 complex:WNT5:FZD7:pp-DVL:RAC1:GTP [plasma membrane], superoxide-generating NAD(P)H oxidase activity (EC 1.6.3)
The activity of the non-phagocytic NADPH oxidase 1 (NOX1) complex, composed of NOX1, NOXA1, NOXO1 and CYBA, is greatly enhanced upon RAC1:GTP binding, resulting in production of the superoxide O2- which can serve as a second messenger (Takeya et al. 2003, Miyano et al. 2006, Park et al. 2006, Cheng et al. 2006).
Where:
  O2.- = superoxide
Evidence (PubMed): 12716910, 16329988, 16636067, 16762923

Genes (12): CYBA, DVL1, DVL2, DVL3, FZD7, JUN, MAPK8, NOX1, NOXA1, NOXO1, RAC1, WNT5A

These steps make up the pathway: WNT5:FZD7-mediated leishmania damping
Reactome R-HSA-9673324

Parent pathway: Killing mechanisms

Wnt-5a (WNT5) is known for being a highly specific regulated gene in response to microbial infection (Blumenthal et al. 2006, Pereira et al. 2008 & Ljungberg et al. 2019) including leishmaniasis (Chakraborty et al. 2017), where it seems to be involve in mechanisms that dampen the parasite load within main host macrophages (Chakraborty et al. 2017). In addition, WNT5 is a highly responsive gene in human macrophages present in chronic diseases such as rheumatoid arthritis (Sen et al. 2000), cancer (Pukrop et al. 2006), atherosclerosis (Christman et al. 2008) and obesity (Ouchi et al. 2010 & Ljungberg et al. 2019).
Frizzled-7 (FZD7) acts as a receptor of WNT5 which, upon binding, is implicated in the initiation of the non-canonical WNT pathway that ends up in the re-accommodation of the cytoskeleton to allow a process called planar cell polarity (PCP) (Ljungberg et al. 2019). The activation of the WNT5:FZD7 non-canonical signalling cascade that drives PCP is being studied for its involvement in inflammatory responses (Shao et al. 2016). Treatment of RAW264.7 macrophages with recombinant Wnt5a induced NADPH oxidase-mediated ROS production, which has been suggested to contribute to the macrophage control of L. donovani. Consequently, detailed understanding of how WNT signaling network defines host responses to infection could be important to identify potential targets (Ljungberg et al. 2019).
Evidence (PubMed): 18456733, 18174455, 16601243, 16569699, 10688908, 20558665, 28659356, 31781093